Organism: Homo sapiens

Steps, following the curated links (steps without a link are placed after those that make their inputs):

(1) NS5 binds NS3
Reaction: NS5 (Unknown) + K27polyUb-NS3 (Unknown) -> NS3:NS5
Location: endoplasmic reticulum membrane
DENV NS3 and NS5 interact (Takahashi et al., 2012). The polymerase activity of NS5 probably requires the helicase and the NTPase activity of NS3 to replicate the genome. Also, 5′-end capping of nascent RNA involves coordinated activities of NS3 (RNA 5′-triphosphatase) and the NS5 N-terminal SAM-dependent methyltransferase (N7- and 2′-O methylation) (Johansson et al., 2001 using DENV-2 strain TSV01).
Where:
  NS5 (Unknown): with O-phospho-L-threonine at 2940, L-cysteine glutathione disulfide at 3156, L-cysteine glutathione disulfide at 3271, L-cysteine glutathione disulfide at 3338, sumoylated lysine
  K27polyUb-NS3 (Unknown): with ubiquitinylated lysine
  NS3:NS5 = complex of NS5 (Unknown), K27polyUb-NS3 (Unknown)
References, PMID: 37478848, 11257177, 23072882
Follows, from another pathway: NS345:NS2B cleaves NS345; NS5 is exported from nucleus
Next: step 2

(2) Nonstructural proteins form the replication complex
Reaction: NS4A (Unknown) [endoplasmic reticulum membrane] + 2 NS3:NS5 [endoplasmic reticulum membrane] + NS2B (Unknown) [endoplasmic reticulum membrane] + NS2A (Unknown) [endoplasmic reticulum membrane] + NS4B dimer [endoplasmic reticulum membrane] + NS1 dimer [cytosol] -> Replication complex (RC) [endoplasmic reticulum membrane]
Positive regulators: NS4A:p39-VIM [endoplasmic reticulum membrane] | RTN3 [endoplasmic reticulum membrane] | SUN2 [nuclear envelope] | ATL2 [endoplasmic reticulum membrane] | NS3:FASN [cytosol]
Negative regulators: mosnodenvir [cytosol] | K48polyUb-NS1 dimer [cytosol]
From localization and functional experiments, it can be concluded that NS1, NS2A, NS2B3, NS4A, NS4B, and NS5 form the core of the Dengue virus replication complex (RC) on both sides of the ER membrane (Miller et al., 2006; Miller et al., 2007; reviewed in Van Den Elsen et al., 2021). Simultaneously the membrane structure within the ER is rearranged to invaginated ER vesicles with neck pores and convoluted membranes that shield the viral replication machinery from cellular immune defense systems and enable subsequent assembly processes (reviewed in Aktepe & Mackenzie, 2018; Morita & Suzuki, 2021). Recombinant NS5 is a monomer in solution. It has been shown that NS5 crystals contain dimers and that mutating the contact residues inhibits viral replication. Thus, it seems likely that NS5 exists as a dimer within the replication complex (Bussetta & Choi, 2012; Klema et al., 2016).
K48-polyubiquitination of NS1 affects its binding to the complex (Giraldo et al., 2018). The SUN domain-containing protein 2 aka SUN2 is also required for interaction of the RC with the cytoskeleton (Huang et al., 2024). DENV NS3 binds Fatty acid synthase (FASN) and recruits it to the DENV replication complex, ensuring fatty acid biosynthesis supports ER membrane remodeling (Heaton et al., 2010; reviewed in Fernández-Oliva et al., 2019). Silencing of the ER-shaping proteins Reticulon-3 (RTN-3; Aktepe et al., 2017) and Atlastin 2 (ATL2; Neufeldt et al., 2019) also affected ER membrane remodeling in DENV infection (reviewed in Fernández-Oliva et al., 2019; Rajah et al., 2020). DENV NS4A interaction with vimentin (VIM) is critical for the formation of the replication complex; this process is associated with DENV-induced vimentin reorganization and phosphorylation (Teo & Chu, 2014; reviewed in Ramos et al., 2020). A possible host factor for RC formation is ATP-dependent RNA helicase A (DHX9, RHA) which was shown to bind DENV RNA and to associate with several nonstructural proteins. The exact mechanism of its proviral activity is unclear, however (Wang et al., 2019). Mosnodenvir is a NS4B inhibitor preventing NS3-NS4B interaction; it is active in vitro and in model systems against Dengue-1, -2, and -3, and showed efficacy as prophylactic against infection with an underattenuated Dengue-3 strain in a Phase 2a trial (Durbin et al., 2025).
Where:
  NS2B (Unknown): with (2S,4R)-4-hydroxyproline at 1348, (2S,4R)-4-hydroxyproline at 1376
  NS4B dimer = complex of 2 NS4B (Unknown)
  NS1 dimer = complex of 25 NS1 lipoparticle lipid, 2 N-glycan NS1 (Unknown)
  NS1 lipoparticle lipid = any of CHEST, PL, TAG
  CHEST = cholesteryl ester
  PL = phospholipid
  TAG = triglyceride
  N-glycan NS1 (Unknown): with N4-glycosyl-L-asparagine at 905, N4-glycosyl-L-asparagine at 982
  Replication complex (RC) = complex of NS4A (Unknown), 2 NS3:NS5, NS2B (Unknown), NS2A (Unknown), NS4B dimer, NS1 dimer
  NS4A:p39-VIM = complex of NS4A (Unknown), p39-VIM
  p39-VIM: with O-phospho-L-serine at 39
  NS3:FASN = complex of FAS dimer, K27polyUb-NS3 (Unknown)
  FAS dimer = complex of 2 FASN {O-phosphopantetheine-L-serine at 2156}
  K48polyUb-NS1 dimer = complex of 25 NS1 lipoparticle lipid, 2 K48polyUb-N-glycan NS1 (Unknown)
  K48polyUb-N-glycan NS1 (Unknown): with N4-glycosyl-L-asparagine at 905, N4-glycosyl-L-asparagine at 982, ubiquitinylated lysine at 957, ubiquitinylated lysine at 964
References, PMID: 20855599, 34064113, 30585688, 38177122, 29933527, 31636417, 22757685, 32298390, 30463971, 32630064, 29117567, 16436383, 26895240, 41297006, 17276984, 29294313, 35063505, 34205058, 24284321
Follows, from another pathway: Dengue polyprotein cis-auto-cleaves; NS2B3 cleaves polyprotein; Unknown peptidase cleaves NS1-NS2A; NS2B3 cleaves NS4AB; NS4B forms a dimer; NS1 forms a dimer lipoparticle
Next: step 3

(3) DENV genomic RNA binds Replication Complex
Reaction: Replication complex (RC) [endoplasmic reticulum membrane] + DENV m7G(5')pppAm-capped genomic +ssRNA (DENCMEMSB) [cytosol] -> DENV m7G(5')pppAm-capped genomic +ssRNA:RC [endoplasmic reticulum membrane]
Cytosolic viral RNA associates with the viral Replication Complex (RC) (as shown for DENV4 and DENV2 in studies by Swarbrick et al. (2017) involving in vitro experiments and viral replication in baby hamster kidney and Aedes albopictus mosquito cells; reviewed in van den Elsen et al., 2021).
Where:
  DENV m7G(5')pppAm-capped genomic +ssRNA (DENCMEMSB): with 5'-end (N7-methyl 5'-triphospho-guanosine)-(2'-O-methyl-adenosine)(2−) residue at 1
  DENV m7G(5')pppAm-capped genomic +ssRNA:RC = complex of Replication complex (RC), DENV m7G(5')pppAm-capped genomic +ssRNA (DENCMEMSB)
References, PMID: 34064113, 29165589
Follows, from another pathway: Dengue virion releases its genome
Next: step 4

(4) NS3 melts (+)-RNA secondary structures
Reaction: NTP(4-) [cytosol] + DENV m7G(5')pppAm-capped genomic +ssRNA:RC [endoplasmic reticulum membrane] -> NDP [cytosol] + DENV +ssRNA with no secondary structures:RC [endoplasmic reticulum membrane]
Catalyst: DENV m7G(5')pppAm-capped genomic +ssRNA:RC [endoplasmic reticulum membrane], helicase activity (active unit: K27polyUb-NS3 (Unknown))
Negative regulators: Dengue helicase inhibitor [cytosol]
The NS3 subunit of the DENV replication complex unwinds viral RNA and melts its secondary structures. This activity, demonstrated with NS3 from various DENV serotypes (e.g., DENV-2, DENV-3, DENV-4), is fueled by the hydrolysis of nucleoside triphosphates (mainly ATP) and occurs in the presence of Mn2+ or Mg2+ ions (Swarbrick et al., 2017; Xu et al., 2005; Incicco et al., 2023; Osawa et al., 2023; reviewed in van den Elsen et al., 2021). Interactions of NS3 with other viral proteins within the replication complex modulate its helicase activity. For example, NS5 stimulates the NTPase activity of DENV-1 NS3 (Cui et al., 1998). The NS3-NS5 interaction has been shown to be crucial for efficient DENV-2 replication in human (Huh-7), hamster (BHK-21), and mosquito (C6/36) cells (Tay et al., 2015). Furthermore, in vitro studies with DENV-1 proteins show that interaction with NS4B enhances NS3 helicase activity (Kundharapu & Chowdary, 2022).
Ivermectin is an approved antiparasitic drug that inhibits RNA unwinding non-competitively, as well as DENV, West-Nile virus (WNV), and Yellow Fever virus (YFV) replication in vitro (Mastrangelo e al., 2012). Micafungin is an approved antifungal drug that inhibits NS3 helicase activity, reducing DENV proliferation in cells and an animal model (Kim et al., 2021).
Where:
  NTP(4-) = nucleoside 5'-triphoshate(4-)
  NDP = nucleoside 5'-diphosphate(3-)
  DENV +ssRNA with no secondary structures:RC = complex of Replication complex (RC), DENV m7G(5')pppAm-capped genomic +ssRNA (DENCMEMSB)
  Dengue helicase inhibitor = any of ivermectin, micafungin
  ivermectin = ivermectin [Guide to Pharmacology:2373]
  micafungin = micafungin [PubChem Compound:477468]
References, PMID: 34064113, 37478848, 25488659, 22535622, 16051821, 29165589, 37681085, 36016333, 9657959, 34036784
Next: step 5

(5) Circularization of (+)-genomic RNA
Reaction: DENV +ssRNA with no secondary structures:RC -> DENV circular genomic +ssRNA:RC
Location: endoplasmic reticulum membrane
Positive regulators: HNRNPD(2-355) [cytosol] | C dimer [cytosol]
The 3' and 5' ends of DENV genomic RNA interact to form a circular RNA. This process is chaperoned by the capsid (C) protein, as shown in in vitro studies with DENV-2 NGC strain-derived sequences (Yong et al., 2021a,b). Genome circularization helps to bring the polymerase-promoter complex near the 3′-transcription initiation site and promotes the correct conformation of the 3′ end of the genome during initiation of replication (Filomatori et al., 2006; Villordo et al., 2010; reviewed in van den Elsen et al., 2021). The linear conformation of flavivirus RNA is translation-competent while genome circularization inhibits de novo translation initiation, indicating complementary functions for these conformations, as shown with ZIKV (strains BeH819015/PE243), DENV-1 (strain KC692517.1), and DENV-4 (strain FJ196850.1) RNAs in in vitro systems, and ZIKV in Vero cells (Sanford et al., 2019). The host RNA-binding Heterogeneous nuclear ribonucleoprotein D0 (HNRNPD, AUF1) isoform p45 supports DENV RNA circularization, as demonstrated with DENV-2 strain 16681 and ZIKV strain PF13 in Huh7 cells (Friedrich et al., 2018; reviewed in Wang et al., 2022).
Where:
  DENV circular genomic +ssRNA:RC = complex of Replication complex (RC), DENV m7G(5')pppAm-capped genomic +ssRNA (DENCMEMSB)
  C dimer = complex of 2 C (Unknown)
References, PMID: 16882970, 34064113, 34037793, 31392996, 20980673, 33406991, 36119073, 29263261
Next: step 6

(6) NS5 synthesizes minus strand genome
Reaction: NTP(4-) [cytosol] + DENV circular genomic +ssRNA:RC [endoplasmic reticulum membrane] -> DENV m7G(5')pppAm-capped genomic +ssRNA (DENCMEMSB) [cytosol] + PPi [cytosol] + DENV -ssRNA genome replicate with secondary dsRNA structure:RC [endoplasmic reticulum membrane]
Catalyst: DENV circular genomic +ssRNA:RC [endoplasmic reticulum membrane], RNA-directed RNA polymerase activity (active unit: NS5 (Unknown)) (EC 2.7.7.48)
Negative regulators: DENV polymerase inhibitors [cytosol]
RNA-dependent RNA polymerase (RdRp) domain of NS5 subunit of the DENV Replication Complex (RC) synthesizes a DENV nascent -ssRNA genome replicate from the +ssRNA template, using NTPs. The RdRp domain is involved in RNA replication in both the de novo initiation and the elongation steps (reviewed in van den Elsen et al., 2021). For instance, recombinant DENV-1 (strain S275/90) NS5 protein expressed in E. coli exhibits RNA-dependent RNA polymerase activity in vitro, consistent with its role in RNA synthesis (Tan et al., 1996). NS5 recognizes the stem–loop A (SLA) in the 5′ untranslated region (UTR) of viral RNA; this recognition is a key aspect of replication (reviewed in Choi et al., 2021), and in vitro binding to 5'SLA has been demonstrated for DENV-2 (strain 3295) NS5 protein expressed in E. coli (Wang et al., 2022). The exact mechanism of replication is unclear (reviewed in van den Elsen et al., 2021).
Several FDA-approved small molecules inhibit NS5's RNA-dependent RNA-polymerase (RdRp) activity. Galidesivir (BCX4430) is an adenosine nucleoside analog that has successfully completed phase I clinical trials, involving SARS-CoV-2 and Marburg virus infections; it inhibits NS5 in vitro and reduces Dengue and Zika viral load (Deshpande et al., 2023; Julander et al., 2018). Entrectinib is an approved cancer therapeutic; it inhibits NS5 polymerase activity in in vitro biochemical assays (Yi et al., 2020). Sofosbuvir is approved for Hepatitis C virus (HCV) treatment; it acts as a chain terminator of DENV RNA replication (Xu et al., 2017; Sacramento et al., 2018; reviewed in Picarazzi et al., 2020).
Where:
  DENV -ssRNA genome replicate with secondary dsRNA structure:RC = complex of DENV -ssRNA genome replicate with secondary dsRNA structure (DENCMEMSB), Replication complex (RC)
  DENV polymerase inhibitors = any of galidesivir, sofosbuvir, entrectinib
  galidesivir = galidesivir [Guide to Pharmacology:11920]
  sofosbuvir = sofosbuvir [Guide to Pharmacology:7368]
  entrectinib = entrectinib [Guide to Pharmacology:8290]
References, PMID: 8607261, 28740124, 34064113, 34207869, 32670253, 33287144, 34759006, 28098253, 27838352
Next: step 22, step 23, step 7, step 3, step 19

(7) NS3 unwinds dsRNA secondary structures
Reaction: NTP(4-) [cytosol] + DENV -ssRNA genome replicate with secondary dsRNA structure:RC [endoplasmic reticulum membrane] -> DENV -ssRNA with no secondary structures:RC [endoplasmic reticulum membrane] + NDP [cytosol]
Catalyst: DENV -ssRNA genome replicate with secondary dsRNA structure:RC [endoplasmic reticulum membrane], helicase activity (active unit: K27polyUb-NS3 (Unknown))
NS3 subunit of the DENV replication complex unwinds viral RNA and melts its secondary structures, in the presence of any nucleoside triphosphate and Mn2+ or Mg2+ ions (Swarbrick et al., 2017; Xu et al., 2005; Incicco et al., 2023; Osawa et al., 2023; reviewed in van den Elsen et al., 2021). Interactions of NS3 with NS4B and NS5 within the replication complex enhance and modulate its helicase activity, and are critical for efficient viral RNA replication (Cui et al., 1998; Tay et al., 2015; Kundharapu & Chowdary, 2022; van den Elsen et al., 2021).
Where:
  DENV -ssRNA with no secondary structures:RC = complex of Dengue (-)-genomic ssRNA (DENCMEMSB), Replication complex (RC)
References, PMID: 34064113, 37478848, 25488659, 16051821, 29165589, 37681085, 36016333, 9657959
Next: step 8

(8) Circularization of (-)-genomic RNA
Reaction: DENV -ssRNA with no secondary structures:RC -> DENV circular genomic -ssRNA:RC
Location: endoplasmic reticulum membrane
The 3' and 5' ends of DENV genomic -ssRNA interact via complementary base pairing to form a circular RNA; this genome circularization, studied in BHK-21 (baby hamster kidney) cells, helps to bring the polymerase-promoter complex near the 3′-transcription initiation site and promotes the correct conformation of the 3′ end of the genome during initiation of replication (Filomatori et al., 2006; reviewed in van den Elsen et al., 2021). We inferred this process from the same process involving +ssRNA.
Where:
  DENV circular genomic -ssRNA:RC = complex of Dengue (-)-genomic ssRNA (DENCMEMSB), Replication complex (RC)
References, PMID: 16882970, 34064113
Next: step 9

(9) NS5 synthesizes plus strand genome
Reaction: DENV circular genomic -ssRNA:RC [endoplasmic reticulum membrane] + NTP(4-) [cytosol] -> DENV nascent +ssRNA:RC [endoplasmic reticulum membrane] + PPi [cytosol]
Catalyst: DENV circular genomic -ssRNA:RC [endoplasmic reticulum membrane], RNA-directed RNA polymerase activity (active unit: NS5 (Unknown)) (EC 2.7.7.48)
Negative regulators: DENV polymerase inhibitors [cytosol]
RNA-dependent RNA polymerase (RdRp) domain of NS5 subunit of the DENV Replication Complex (RC) synthesizes a DENV nascent +ssRNA genome from the template -ssRNA genome replicate, using NTPs. The RdRp domain is involved in RNA replication in both the de novo initiation and the elongation steps (Tan et al., 1996; reviewed in van den Elsen et al., 2021). The exact mechanism is unclear (reviewed in van den Elsen et al., 2021).
Several FDA-approved small molecules inhibit NS5's RNA-dependent RNA-polymerase (RdRp) activity. Galidesivir (BCX4430) is an adenosine nucleoside analog that has successfully completed phase I clinical trials, involving SARS-CoV-2 and Marburg virus infections; it inhibits NS5 in vitro and reduces Dengue and Zika viral load (Deshpande et al., 2023; Julander et al., 2018). Entrectinib is an approved cancer therapeutic; it inhibits NS5 polymerase activity in in vitro biochemical assays (Yi et al., 2020). Sofosbuvir is approved for Hepatitis C virus (HCV) treatment; it acts as a chain terminator of DENV RNA replication (Xu et al., 2017; Sacramento et al., 2018; reviewed in Picarazzi et al., 2020).
Where:
  DENV nascent +ssRNA:RC = complex of Replication complex (RC), Dengue ppp-5'N-+ssRNA (DENCMEMSB)
  Dengue ppp-5'N-+ssRNA (DENCMEMSB): with 5'-end ribonucleotide 5'-triphosphate(4−) residue at 1
References, PMID: 8607261, 28740124, 34064113, 32670253, 33287144, 28098253, 27838352
Next: step 10

(10) NS3 cleaves triphosphate moiety of genomic +ssRNA
Reaction: DENV nascent +ssRNA:RC [endoplasmic reticulum membrane] + H2O [cytosol] -> DENV pp-5'A-+ssRNA:RC [endoplasmic reticulum membrane] + PPi [cytosol]
Catalyst: DENV nascent +ssRNA:RC [endoplasmic reticulum membrane], polynucleotide 5'-phosphatase activity (active unit: K27polyUb-NS3 (Unknown)) (EC 3.1.3.33)
DENV NS3 protein hydrolyzes the γ-phosphate from the 5′-triphosphate of nascent genomic (+)RNA, producing pp-5’A-+ssRNA (Tsukamoto et al., 1998; Li et al., 1999; Bartelma & Padmanabhan, 2002).
Where:
  DENV pp-5'A-+ssRNA:RC = complex of Replication complex (RC), Dengue pp-5'N-+ssRNA (DENCMEMSB)
  Dengue pp-5'N-+ssRNA (DENCMEMSB): with 5'-end ribonucleotide 5'-diphosphate(3-) residue at 1
References, PMID: 12167347
Next: step 11

(11) NS5 transfers guanylyl onto DENV genomic 5'-ppRNA
Reaction: GTP [cytosol] + DENV pp-5'A-+ssRNA:RC [endoplasmic reticulum membrane] + H+ [cytosol] -> DENV Gppp-5'A-+ssRNA:RC [endoplasmic reticulum membrane] + PPi [cytosol]
Catalyst: DENV pp-5'A-+ssRNA:RC [endoplasmic reticulum membrane], mRNA guanylyltransferase activity (active unit: NS5 (Unknown)) (EC 2.7.7.50)
The flavivirus NS5 protein, as part of the DENV Replication Complex (RC), catalyzes the transfer of a GMP moiety from GTP to the 5' end of viral ppRNA. In vitro studies by Issur et al. (2009) showed that while the DENV NS5 MTase domain forms a GMP-enzyme intermediate, the transfer of GMP to acceptor RNA was demonstrated using purified West Nile Virus NS5. We inferred the catalytic activity of DENV-2 NS5 from the WNV data.
Where:
  DENV Gppp-5'A-+ssRNA:RC = complex of DENV Gppp-5’A-+ssRNA (DENCMEMSB), Replication complex (RC)
  DENV Gppp-5’A-+ssRNA (DENCMEMSB): with guanosine-5'-triphosphate(3-) group at 1
References, PMID: 19850911
Next: step 12

(12) NS5 acts as a cap N7 methyltransferase to methylate 5’ G pppA of DENV genomic +ssRNA
Reaction: S-adenosyl-L-methionine [cytosol] + DENV Gppp-5'A-+ssRNA:RC [endoplasmic reticulum membrane] -> S-adenosyl-L-homocysteine [cytosol] + DENV m7G(5')ppp-+ssRNA:RC [endoplasmic reticulum membrane]
Catalyst: DENV Gppp-5'A-+ssRNA:RC [endoplasmic reticulum membrane], mRNA 5'-cap (guanine-N7-)-methyltransferase activity (active unit: NS5 (Unknown)) (EC 2.1.1.56)
The NS5 subunit of the DENV Replication Complex (RC) is responsible for N7 methylation of the 5’GpppA cap precursor on the viral genomic +ssRNA, using S-adenosyl-L-methionine (SAM) as a methyl donor, to create the cap0 (m7GpppA). This N7-methylation activity has been experimentally demonstrated for West Nile Virus (WNV) NS5 (Ray et al., 2006) and we inferred it to DENV. Issur et al. (2009) further elucidated the flavivirus capping mechanism, confirming RNA guanylyltransferase activity for DENV NS5 and demonstrating complete cap methylation through the concerted action of NS3 and NS5 using WNV enzymes.
Where:
  S-adenosyl-L-methionine = S-adenosyl-L-methionine zwitterion
  S-adenosyl-L-homocysteine = S-adenosyl-L-homocysteine zwitterion
  DENV m7G(5')ppp-+ssRNA:RC = complex of Replication complex (RC), DENV m7G(5')ppp-+ssRNA (DENCMEMSB)
  DENV m7G(5')ppp-+ssRNA (DENCMEMSB): with 7-methylguanosine 5'-triphosphate(2−) group at 1
References, PMID: 16912287, 19850911
Next: step 13

(13) NS5 acts as a cap 2'-O-methyltransferase to methylate 5’ m7GpppA of DENV genomic +ssRNA
Reaction: S-adenosyl-L-methionine [cytosol] + DENV m7G(5')ppp-+ssRNA:RC [endoplasmic reticulum membrane] -> DENV m7G(5')pppAm-capped genomic +ssRNA:RC [endoplasmic reticulum membrane] + S-adenosyl-L-homocysteine [cytosol]
Catalyst: DENV m7G(5')ppp-+ssRNA:RC [endoplasmic reticulum membrane], methyltransferase cap1 activity (active unit: NS5 (Unknown)) (EC 2.1.1.57)
NS5 subunit of the DENV Replication Complex (RC) catalyzes 2’O-methylation of viral genomic m7GpppA-capped +ssRNA (cap0), using S-adenosyl-L-methionine (SAM) as a methyl donor, producing a cap1 structure labeled m7G(5')pppAm (Ray et al., 2006; Egloff et al., 2002). Part of the free +ssRNA supports translation into polyprotein in the early stage of cell infection, while in later stages newly synthesized genomic +ssRNA serves as a template for further translation or packaging into progeny virions (Fajardo et al., 2020). 2'-O-methylation of DENV-1 RNA appears to be a factor in evasion of the host's early innate immune response (Chang et al., 2016).
References, PMID: 16912287, 32313955, 27716465, 12032088
Next: step 4, step 14

(14) DENV capped genome (+)-RNA dissociates from RC
Reaction: DENV m7G(5')pppAm-capped genomic +ssRNA:RC [endoplasmic reticulum membrane] -> Replication complex (RC) [endoplasmic reticulum membrane] + DENV m7G(5')pppAm-capped genomic +ssRNA (DENCMEMSB) [cytosol]
DENV capped genome (+)-RNA is assumed to dissociate from RC. Part of the free +ssRNA supports translation into polyprotein in the early stage of cell infection, while in later stages newly synthesized genomic +ssRNA serves as a template for further translation or packaging into progeny virions (Fajardo et al., 2020; reviewed in van den Elsen et al., 2021).
References, PMID: 34064113, 32313955
Next: step 22, step 23, step 3, step 17, step 15, step 20, step 19
Leads on, in another pathway, to: Protein C coats dengue genomic +ssRNA

(15) DENV mRNA is decapped
Reaction: DENV m7G(5')pppAm-capped genomic +ssRNA (DENCMEMSB) -> DENV decapped mRNA (DENCMEMSB)
Location: cytosol
Catalyst: Unknown enzyme, RNA exonuclease activity, producing 5'-phosphomonoesters (EC 3.1.13)
Since it has been established that DENV RNA can undergo degradation by XRN1 (Chapman et al., 2014; see next reaction) and XRN1 mostly accepts decapped mRNA, it is likely that DENV RNA degradation requires decapping, most likely mediated by the DCP1:DCP2 complex.
Where:
  DENV decapped mRNA (DENCMEMSB): with 5'-end phospho-(2'-O-methyl-adenosine)(1-) residue at 1
References, PMID: 24692447
Next: step 16, step 17

(16) XRN1 incompletely hydrolyzes DENV decapped mRNA
Reaction: DENV decapped mRNA (DENCMEMSB) + H2O -> NMP + DENV sfRNA
Location: cytosol
Catalyst: XRN1, 5'-3' RNA exonuclease activity (EC 3.1.13)
Negative regulators: DENV sfRNA (active unit: XRN1)
Host 5'-3' exoribonuclease 1 (XRN1) catalyzes the hydrolysis of DENV decapped mRNA from 5' to 3', yielding ribonucleotide-5'-monophosphates. The degradation stops at discrete elements of the DENV RNA 3′UTR that confer resistance to XRN1 (so called Xrn1-resistant RNA aka xrRNA) (Chapman et al., 2014a,b; MacFadden et al., 2018). The residual product of this incomplete degradation is referred to as small or subgenomic flaviviral RNA (sfRNA). Dengue viruses generate three to four distinct species of sfRNAs. They inhibit host antiviral responses by interacting with viral and host proteins (reviewed by Slonchak & Khromykh, 2018; Liu et al., 2023). sfRNAs appear to function as reversible inhibitors of XRN1 (Moon et al., 2012; Chapman et al., 2014a).
Where:
  NMP = ribonucleoside monophosphate
References, PMID: 24744377, 38140548, 24692447, 30217649, 23006624, 29317714
Next: step 17
Leads on, in another pathway, to: DENV sfRNA binds TRIM25

(17) Exosomal secretion of DENV RNA and proteins
Reaction: DENV RNA [cytosol] + MAP1LC3B [cytosol] + N-glycan myristoyl-E (Unknown) [plasma membrane] + NS1 dimer [plasma membrane] + N-glycan prM (Unknown) [plasma membrane] -> N-glycan prM (Unknown) [extracellular exosome] + MAP1LC3B [extracellular exosome] + DENV RNA [extracellular exosome] + NS1 dimer [extracellular exosome] + N-glycan myristoyl-E (Unknown) [extracellular exosome]
DENV genomic RNA (from DENV-2 and DENV-3 strains) and subgenomic RNA can be transferred by extracellular vesicles (EVs) from cell to cell, including transfer from mosquito cells to human cells and from hamster kidney cells (BHK) to human cells (Vora et al., 2018; Ishikawa et al., 2024; reviewed in Athira et al., 2024). EVs from human Huh7 cells infected with DENV strains (such as DENV-2 PL046; all four DENV serotypes can produce relevant vesicles) also contain viral proteins E, NS1, prM/M, as well as host lipid droplets and Microtubule-associated protein 1 light chain 3 beta (MAP1LC3B, LC3-II), an autophagy marker (Wu et al., 2016).
Where:
  DENV RNA = any of DENV decapped mRNA (DENCMEMSB), DENV m7G(5')pppAm-capped genomic +ssRNA (DENCMEMSB), DENV sfRNA
  N-glycan myristoyl-E (Unknown): with N4-glycosyl-L-asparagine at 347, N4-glycosyl-L-asparagine at 433, N-myristoylglycine
  N-glycan prM (Unknown): with N4-glycosyl-L-asparagine at 183, N4-glycosyl-L-asparagine at 121, N4-glycosyl-L-asparagine at 145, N4-glycosyl-L-asparagine at 166
References, PMID: 39225901, 29946031, 27558165, 38675867
Follows, from another pathway: Dengue virion releases its genome
Leads on, in another pathway, to: Import of DENV RNA from exosomes

(18) NS1 dimer is ubiquitinated
Reaction: 4 lysine-48 linked polyubiquitin + NS1 dimer -> K48polyUb-NS1 dimer
Location: cytosol
Catalyst: unknown E3 ligase, ubiquitin protein ligase activity (EC 2.3.2.-)
An unknown ubiquitin E3 ligase is involved in the K48-polyubiquitination of Dengue NS1 protein at positions including Lys-182 and Lys-189 (957 and 964 in the polyprotein). This modification was observed with DENV-2 (strain New Guinea) in human (e.g., HEK293T, Huh7, HeLa) and mosquito (C6/36) cell lines. The modification modulates (as demonstrated in human cells) the binding of NS1 to NS4B in the replication complex. The significance of this modulation for Dengue replication is unclear (Giraldo et al., 2018).
References, PMID: 29294313
Follows, from another pathway: NS1 forms a dimer lipoparticle

(19) IRES-mediated translation of DENV genomic RNA
Reaction: DENV m7G(5')pppAm-capped genomic +ssRNA (DENCMEMSB) -> Nascent polyprotein (Unknown)
Location: cytosol
Host ribosomes translate DENV genomic RNA, producing a polyprotein of 3,391 aa length and mass of about 380 kDa. The short 5′ untranslated region (5′-UTR) of DENV genomic RNA has been shown to function as an internal ribosomal entry site (IRES) in BHK (hamster) cells (Song et al., 2019), and its activity is enhanced in human HEK293T cells when cap-dependent translation initiation is inhibited (Fernandez-Garcia et al., 2021). This cap-independent, IRES-mediated translation is an alternative mechanism of DENV mRNA translation (Song et al., 2019; Fernandez-Garcia et al., 2021). While DENV can also utilize a non-IRES cap-independent mechanism when eIF4E is inhibited in BHK and Vero (monkey) cells (Edgil et al., 2006), its IRES-dependent mechanism is notably active under conditions of impaired canonical translation, such as eIF4G cleavage (Fernandez-Garcia et al., 2021; Fernandez-Garcia et al., 2024) and eIF2A phosphorylation (Ricciardi-Jorge et al., 2023).
However, Hodge et al. (2019) argue against IRES-mediated translation in flaviviruses, noting that canonical IRES-like RNA structures have not been identified in DENV genomes.
References, PMID: 16501107, 30967466, 31210384, 33298544, 37732809
Follows, from another pathway: Dengue virion releases its genome; Import of DENV RNA from exosomes
Next: step 21

(20) Cap-dependent translation of DENV genomic RNA
Reaction: DENV m7G(5')pppAm-capped genomic +ssRNA (DENCMEMSB) -> Nascent polyprotein (Unknown)
Location: cytosol
Positive regulators: EIF4F | PABPC1 | HDBLP:RRBP1:DENV mRNA [endoplasmic reticulum membrane]
Negative regulators: YBX1:DENV mRNA | DENV circular genomic +ssRNA:RC [endoplasmic reticulum membrane] | NS5 (Unknown) [endoplasmic reticulum membrane]
Host ribosomes translate the capped DENV genomic RNA, producing a polyprotein of 3,391 aa length and mass of about 380 kDa. Cap-dependent translation, represented by this reaction, is the main mechanism of DENV mRNA translation (Holden & Harris, 2004; reviewed in Paranjape & Harris, 2010; Barrows et al., 2018) and depends on the cap-binding complex EIF4F (reviewed in Merrick & Pavitt, 2018; Pelletier & Sonenberg, 2019) and Polyadenylate-binding protein 1 (PABPC1) (Polacek et al., 2009; Philips et al., 2016; Suzuki et al., 2016; Shen et al., 2022). De novo translation initiation is inhibited by DENV circular genomic RNA in vitro (Sanford et al., 2019). In vitro assembly of the 48S initiation complex is inhibited by the DENV non-structural protein NS5 (Fajardo et al., 2020). Mouse Y-box-binding protein 1 (Ybx1) has been shown to bind DENV RNA and negatively affect its translation (Paranjape & Harris, 2007). Vigilin (HDLBP1), Ribosome-binding protein 1 (RRBP1), and DENV genomic RNA form a complex in the ER membrane, stabilizing the RNA and supporting its translation (Ooi et al., 2019; Zinnall et al., 2022).
Translation initiation of the DENV genomic RNA can be cap-dependent or cap-independent. Cap-independent pathways include 5′-3′end-dependent internal ribosome entry site (IRES)-independent initiation (Edgil et al., 2006), and IRES-mediated initiation (Song et al., 2019; Fernandez-Garcia et al., 2021).
Where:
  YBX1:DENV mRNA = complex of YBX1, DENV m7G(5')pppAm-capped genomic +ssRNA (DENCMEMSB)
  EIF4F = complex of EIF4G, EIF4E1/EIF4E3, eIF4A
  EIF4G = any of EIF4G2, EIF4G3, EIF4G1
  EIF4E1/EIF4E3 = any of EIF4E3, eIF4E
  eIF4A = any of EIF4A1, EIF4A2, EIF4A3(2-411)
  HDBLP:RRBP1:DENV mRNA = complex of RRBP1, DENV m7G(5')pppAm-capped genomic +ssRNA (DENCMEMSB), HDLBP
References, PMID: 15476880, 17726010, 29652486, 31392996, 35585045, 30967466, 19218215, 31384002, 29735639, 31220979, 19802575, 31210384, 33459164, 33298544, 21957497, 36125898, 16501107, 32313955, 21386893, 26735137, 26733069
Follows, from another pathway: Dengue virion releases its genome; Import of DENV RNA from exosomes
Next: step 21

(21) Nascent polyprotein starts folding in ER
Reaction: Nascent polyprotein (Unknown) [cytosol] -> Nascent polyprotein (Unknown) [endoplasmic reticulum membrane]
Positive regulators: DNAJA2 dimer [cytosol] | HSPA8(2-646) [cytosol] | NACA:BTF3 [cytosol] | BAG2 [cytosol] | NPLOC4:UFD1:VCP hexamer [cytosol] | HSPA1A,B [cytosol]
Host ribosomes translate the DENV genomic RNA, producing a polyprotein of 3,391 aa length and mass of about 380 kDa. Critical are the 60S-ribosomal subunits RPLP1 and RPLP2, which relieve ribosomal pausing in the sequence coding for the N-terminus of the DENV envelope protein (E), implying a role for RPLP1/2 in multi-pass transmembrane protein biogenesis (Campos et al., 2020). Cytosolic chaperones HSPA8, HSPA1, DNAJA2, and BAG2 are recruited to viral polysomes and are critical for DENV replication, supporting viral protein biogenesis (Taguwa et al., 2015; Aviner et al., 2021; reviewed in Aviner & Frydman, 2019). Another requirement is the recruitment of a NPL4(NPLOC4):VCP complex by NS4B at the replication organelle, preventing the formation of stress granules. Stress granules inhibit protein synthesis, impacting viral replication by sequestering mRNAs and translation factors (Arakawa et al., 2022; see Mazeaud et al., 2021 for the VCP requirement).
Translation initiation of the DENV genomic RNA can be cap-dependent or cap-independent. Cap-independent pathways include 5′-3′end-dependent internal ribosome entry site (IRES)-independent initiation (Edgil et al., 2006), and IRES-mediated initiation (Song et al., 2019; Fernandez-Garcia et al., 2021).
Where:
  DNAJA2 dimer = complex of 2 DNAJA2
  NACA:BTF3 = complex of NACA, BTF3
  NPLOC4:UFD1:VCP hexamer = complex of NPLOC4:UFD1, VCP hexamer
  NPLOC4:UFD1 = complex of NPLOC4, UFD1
  VCP hexamer = complex of 6 VCP
  HSPA1A,B = any of HSPA1A, HSPA1B
References, PMID: 32890404, 16501107, 34696522, 30967466, 35063505, 33298544, 26582131, 34408324, 30858229
Leads on, in another pathway, to: Proline hydroxylases hydroxylate Polyprotein

(22) YBX1 binds DENV mRNA
Reaction: YBX1 + DENV m7G(5')pppAm-capped genomic +ssRNA (DENCMEMSB) -> YBX1:DENV mRNA
Location: cytosol
Y-box-binding protein 1 (YBX1) binds the 3'-UTR of DENV-2 genomic RNA. Part of the antiviral function of YBX1 appears to be inhibition of translation. These results were observed in work with BHK (hamster) and MEF (mouse) cells (Paranjape & Harris, 2007). YBX1 was also identified in a screen for host proteins interacting with DENV-2 (strain NGC) genomic RNA in infected Huh7 cells (Phillips et al., 2016).
References, PMID: 17726010, 26733069
Follows, from another pathway: Dengue virion releases its genome; Import of DENV RNA from exosomes

(23) HDLBP and RRBP1 bind DENV mRNA
Reaction: RRBP1 [endoplasmic reticulum membrane] + DENV m7G(5')pppAm-capped genomic +ssRNA (DENCMEMSB) [cytosol] + HDLBP [endoplasmic reticulum membrane] -> HDBLP:RRBP1:DENV mRNA [endoplasmic reticulum membrane]
Vigilin (HDLBP1) and Ribosome-binding protein 1 (RRBP1) form a complex with DENV genomic RNA in the ER membrane, stabilizing the viral RNA and supporting its translation (Ooi et al., 2019). For HDLBP's interaction with the general translational apparatus see Zinnall et al. (2022).
References, PMID: 35585045, 31384002
Follows, from another pathway: Dengue virion releases its genome; Import of DENV RNA from exosomes

Members (sub-pathways included) (82): ACOT2, APOA1, ATL2, BAG2, BTF3, CALR, CANX, DAD1, DDOST, DNAJA2, DNAJB11, DNAJC10, DNAJC3, DPM1, DPM2, DPM3, EIF4A1, EIF4A2, EIF4A3, EIF4E, EIF4E3, EIF4G1, EIF4G2, EIF4G3, FASN, HDLBP, HNRNPD, HSPA1A, HSPA1B, HSPA5, HSPA8, HYOU1, IPO7, KPNA1, KPNA2, KPNA3, KPNA4, KPNA5, KPNA7, KPNB1, MAGT1, MAP1LC3B, NACA, NMT1, NPLOC4, OST4, OSTC, P4HA1, P4HA2, P4HA3, P4HB, PABPC1, PDIA3, PRKG1, PRKG2, RPN1, RPN2, RPS27A, RRBP1, RTN3, SCAP, SEC11A, SEC11C, SPCS1, SPCS2, SPCS3, STT3A, STT3B, SUMO1, SUN2, TMEM258, TUSC3, UBA52, UBB, UBC, UBE2I, UFD1, VCP, VIM, XPO1, XRN1, YBX1
Dengue virus 2 Thailand/16681/84 genes: Unknown
dengue virus type 2 genes: DENCMEMSB

These steps make up the pathway: Dengue Virus Genome Translation and Replication
Reactome R-HSA-9918487; GO: biological process involved in symbiotic interaction (GO:0044403)

Parent pathway: Dengue Virus Infection
Contains the pathways:
- Maturation of DENV proteins

The DENV Replication Complex (RC) contains all seven DENV nonstructural proteins, which catalyze the membrane-bending and genome replication processes. Its core consists of the NS3 and NS5 proteins that enable all replication steps from preparing the RNA template, to polymerization and capping. The other proteins create a suitable environment by bending the ER membrane to a nearly closed loop, which protects the RC while still allowing access to cytosolic resources (reviewed in Paranjape & Harris, 2009; Aktepe & Mackenzie, 2018; Tay & Vasudevan, 2018; Morita & Suzuki, 2021; van den Elsen et al., 2021).
The genetic material of the Dengue virus (DENV) is a positive sense single-strand RNA molecule (+ssRNA) that, upon release into the host cell cytosol, can directly be translated by host cell ribosomes (reviewed in Rodenhuis-Zybert et al. 2010). The translation of the DENV genomic RNA produces a single polyprotein that is co- and post-translationally cleaved by both viral and host proteases into three structural proteins (C, prM, E) and seven nonstructural proteins (NS1, NS2A, NS2B, NS3, NS4A, NS4B, NS5) (reviewed in Rodenhuis-Zybert et al. 2010). The polyprotein's signal- and stop-transfer sequences direct its back-and-forth translocation across the endoplasmic reticulum (ER) membrane (reviewed in Rodenhuis-Zybert et al. 2010).
The DENV replication complex assembles at and is anchored to the endoplasmic reticulum (ER) membrane, where it forms specialized structures called replication vesicles or replication organelles (reviewed in Paul & Bartenschlager, 2015).
The replication of the DENV genomic RNA involves the synthesis of the negative sense RNA (-ssRNA) intermediate, in which the DENV replication complex uses the genomic +ssRNA as a template to synthesize a complementary -ssRNA molecule. Subsequently, this -ssRNA serves as a template for the production of new +ssRNA genomes. Newly synthesized genomic +ssRNA molecules can be used for further translation, to produce more viral proteins, or can be packaged into new virions.
The DENV genomic +ssRNA is 5′-capped with a unique 5′-stem-loop structure (SLA for stem-loop A), which is essential for RNA replication and 5′ capping. The fate of viral RNA during translation, replication and assembly is reviewed in Hodge et al., 2019 and Abram et al., 2024.
References, PMID: 34064113, 29845531, 26958917, 19802575, 38797925, 29933527, 31210384, 34205058, 20372965